DDIAS
Organism: Homo sapiens
Identifier: Q8IXT1
Protein name: DNA damage-induced apoptosis suppressor protein

Regulation collected from pathway and interaction resources:
STUB1 (E3 ubiquitin-protein ligase CHIP) inhibits DDIAS [Lit-BM-17, SIGNOR; PMID 28079882]
FOXP3 (Forkhead box protein P3) regulates transcription of DDIAS [HTRIdb; PMID 20554955]

Intercellular roles and location: intracellular